Aluminum sesquichlorohydrate (USP)
KEGG drug D02863

[Properties]
Formula: Aly(OH)3y-zClz. H2O

[Efficacy]
Anhidrotic

[Classification]
Anatomical Therapeutic Chemical (ATC) classification > D DERMATOLOGICALS > D09 MEDICATED DRESSINGS > D09A MEDICATED DRESSINGS > D09AA Medicated dressings with antiinfectives > D09AA08 Aluminium chlorohydrate
Anatomical Therapeutic Chemical (ATC) classification > M MUSCULO-SKELETAL SYSTEM > M05 DRUGS FOR TREATMENT OF BONE DISEASES > M05B DRUGS AFFECTING BONE STRUCTURE AND MINERALIZATION > M05BX Other drugs affecting bone structure and mineralization > M05BX02 Aluminium chlorohydrate

[Comment]
ATC code: D09AA08 M05BX02
Chemical structure group: DG00431

[Cross-references]
PubChem: 17397020
